Curated chemical-gene interactions, Comparative Toxicogenomics Database
Organism: organism not stated

Effects on cell and tissue processes:
- the compound results in decreased fatty acid oxidation (PMID 22552402)
- [the compound results in decreased fatty acid oxidation] which results in decreased oxidation of Linoleic Acid (PMID 22552402)

Compound: triphenylphosphine (MeSH C061896)
